Organism: Limosilactobacillus reuteri (strain DSM 20016) (Lactobacillus reuteri)

Sub-pathway: riboflavin from 2-hydroxy-3-oxobutyl phosphate and 5-amino-6-(D-ribitylamino)uracil
Step 1 of 2: 6,7-dimethyl-8-ribityllumazine synthase, gene ribH (Lreu_0881), UniProt A5VJX0, EC 2.5.1.78
  (2S)-2-hydroxy-3-oxobutyl phosphate + 5-amino-6-(D-ribitylamino)uracil = 6,7-dimethyl-8-(1-D-ribityl)lumazine + phosphate + 2 H2O + H(+) [RHEA:26152]
  Function: Catalyzes the formation of 6,7-dimethyl-8-ribityllumazine by condensation of 5-amino-6-(D-ribitylamino)uracil with 3,4-dihydroxy-2-butanone 4-phosphate. This is the penultimate step in the biosynthesis of riboflavin.
  Evidence for the pathway: by sequence model

Pathway: riboflavin biosynthesis (cofactor biosynthesis) in Limosilactobacillus reuteri (strain DSM 20016) (Lactobacillus reuteri).
